baricitinib
Mus musculus, Comparative Toxicogenomics Database, MeSH C000596027

Interactions in context:
- baricitinib inhibits the reaction [[lead acetate results in increased abundance of Lead] which results in increased expression of ID2 protein] (PMID 32428222)
- baricitinib inhibits the reaction [[lead acetate results in increased abundance of Lead] which results in decreased phosphorylation of STAT1 protein] (PMID 32428222)
